# IolR regulon

Organism: Streptomyces scabiei 87.22
Source: RegPrecise 3
Regulator type: Transcription factor
Size: 13 genes in 6 operons
Method: comparative genomics reconstruction; positions are relative to the first gene's start codon

Regulated operons:
Operon iolR
  Site: CTCATGTCAGGACAATGC at -65 (score 4.7)
  iolR (SCAB_19081): Inositol utilization transcriptional regulator, GntR family
Operon iolG
  Site: CGGTTGTCCGGACAAAGC at -56 (score 5)
  iolG (SCAB_18231): Inositol 2-dehydrogenase (EC 1.1.1.18 )
Operon iolR1-SCO6259
  Site: GCTTTGTCCGGACAACCG at -91 (score 5)
  iolR1 (SCAB_18221): Inositol utilization transcriptional regulator, GntR family
  SCO6259 (SCAB_18211): Putative sugar kinase
Operon iolTA2-iolTB2-iolTC2
  Sites: GCTTTGTACTGACATCCT at -248 (score 4.6); ATAATGTCTTAACAAAGT at -216 (score 4.7)
  iolTA2 (SCAB_19051): Inositol ABC transport system sugar-binding protein
  iolTB2 (SCAB_19041): Inositol ABC transport system permease protein
  iolTC2 (SCAB_19031): Inositol ABC transport system ATP-binding protein
Operon iolE
  Site: ACTTTGTCCAGACATTCG at -63 (score 5.1)
  iolE (SCAB_58881): Inosose dehydratase (EC 4.2.1.44)
Operon iolC-iolJ-iolB-iolD-iolA
  Site: CGAATGTCTGGACAAAGT at -79 (score 5.1)
  iolC (SCAB_58891): 5-keto-2-deoxygluconokinase (EC 2.7.1.92)
  iolJ (SCAB_58901): 5-keto-2-deoxy-D-gluconate-6 phosphate aldolase (EC 4.1.2.29)
  iolB (SCAB_58911): 5-deoxy-glucuronate isomerase (EC 5.3.1.-)
  iolD (SCAB_58921): Epi-inositol hydrolase (EC 3.7.1.-)
  iolA (SCAB_58931): Methylmalonate-semialdehyde dehydrogenase (EC 1.2.1.27)

Biological process: Inositol utilization
Regulator family: GntR/Others
Regulator locus tag: SCAB_18221, SCAB_19081
Regulog: IolR - Streptomycetaceae
